yfnI
Bacillus subtilis 168, DBTBS 4.1

Genes
Genes Synonyms Direction Genome position Function COG ID
yfnI yetP, yetP + 795651..797570

 

Operon evidence: Northern blotting
Reference: BSORF, Genbank D86418

Promoters

No Data

Terminator

Terminator sequence Absolute position Position from stop codon Free energy [kcal/mol] Downstream of
AAAAAGAGCCTTGAGCGGGCGCATTGCCTTCGCTCAAGGCTCTTTTTTTGGTTATAC
     >>>>>>>>>>>>>>>     <<<<<<<<<<<<<<<<<
798243..798279
673..709
-30.0
yfnI
